On-target, on-demand redox signaling enabled by T-REX
T-REX on-demand redox targeting in live cells. Saba Parvez, et al. Nat Protoc. 2016 Dec;11(12):2328-2356. PMC5260244, F2

On-target, on-demand redox signaling enabled by T-REX. Bubbles indicate experimental steps described in the protocol. Either E. coli or mammalian cells expressing HaloTag-fused proteins of interest (POIs) are treated with designated photocaged precursors (5–25 µM, 2 h) to achieve a 1:1 covalent binding between the HaloTag and the photocaged probe. After rinsing cycles, exposure of the cells (for 3–20 min) to low-energy light (0.3 mW/cm2, 365 nm) at room temperature elicits rapid liberation of a reactive signal (lipid-derived electrophiles (LDEs), inset) from the photocaged probe bound to HaloTag. Proximity enhancement facilitates on-target, on-demand covalent modification of amino acid residue(s) on the POIs, typically cysteines. HNE is also known to be capable of modifying lysine and histidine (see text). Regardless of residue specificity, T-REX is able to ping one potential responsive protein with a precision dose of reactive lipid. Irrespective of residue identity, in-gel fluorescence analysis reports on the presence of HNE modification on the POIs. Residue specificity in POI modification is determined by LC–MS/MS analysis post cell lysis and resin-assisted enrichment (). Once a specific sensor protein has been earmarked by T-REX, target- and residue(s)-specific post-translational modification can be directly linked to the signaling function of interest in an otherwise unperturbed cellular background. T-REX can (i) interrogate specific redox-linked signaling responses and (ii) discover novel regulators that upon selective lipidation are sufficient to elicit a biologically relevant response. Generality and scope in terms of both target and signal specificity are exemplified with distinct vertebrate sensor proteins (e.g., Keap1, RRM1, HSPB7) and structurally distinct LDEs (inset). Pathway activation is analyzed using dual-luciferase reporter assays or GFP reporter assays by flow cytometry. Endogenous downstream gene activation can be analyzed by qRT-PCR and western blotting.
